Organism: Homo sapiens
Assembly: Homodimer

Components:
- CFH (Complement factor H, UniProt P08603), 2 copies

Disease: Atypical hemolytic-uremic syndrome (aHUS) with H factor anomaly [MONDO:0019738]: a thrombotic microangiopathy characterized by mechanical hemolytic anemia, thrombocytopenia, and renal dysfunction.; Immunodeficiency with factor H anomaly [MONDO:0016061]: a thrombotic microangiopathy characterized by mechanical hemolytic anemia, thrombocytopenia, and renal dysfunction.; Familial drusen / Doyne honeycomb retinal dystrophy (DHRD) [MONDO:0007471]: a condition that affects the eyes and causes vision loss. It is characterized bysmall, round, white spots known as drusen that accumulate beneath the retinal pigment epithelium(the pigmented layer of the retina). Over time, drusen may grow and come together, creating a honeycomb pattern. It usually begins in early to mid adulthood, but the age of onset varies.The degree of vision loss also varies. DHRD is usually caused by mutations in the EFEMP1 gene and is inherited in an autosomal dominant manner.; Age-related macular degeneration [EFO:0001365]: age-related loss of vision in the central portion of the retina (macula), secondary to retinal degeneration.
Evidence: physical interaction evidence used in manual assertion (ECO:0000353); intact:EBI-25828406
References: PMID 20378178, PMID 19505476, PMID 22471560, PMID 26489954

Complex: Complement factor H complex
Complex Portal accession: CPX-6163

Glycoprotein complex of the alternative pathway (AP) of complement activation that discriminate between self-structures and foreign structures to maintain a well-balanced immune response by modulating complement activation. Downregulates the AP by enhancing dissociation of the C3bBb (CPX-5601) complexes and by acting as a cofactor for factor I (P05156) in proteolytic inactivation of already-deposited C3b (CPX-973). It inactivates C3b by competitively binding it thereby reducing available C3b molecules for the next factor, factor B (P00751), of the cascade. Binds to self markers such as glycan structures to prevent complement activation and amplification on self-surfaces.

Properties: May form dimers, tetramers or oligomers but appears to be primarily monomeric in plasma.

Gene Ontology: regulation of complement activation, alternative pathway (GO:0030451); extracellular space (GO:0005615); heparan sulfate proteoglycan binding (GO:0043395); heparin binding (GO:0008201)